ZNF335 (zinc finger protein 335)
Homo sapiens, OmniPath curated transcription factor targets

Targets, with the resources that list them (1):
- REST (RE1 silencing transcription factor): CollecTRI, DoRothEA, TRRUST; PMID 23178126
